UMP biosynthesis via salvage pathway in Pyrobaculum arsenaticum (strain DSM 13514 / JCM 11321 / PZ6)

Class: Pyrimidine metabolism

Sub-pathway: UMP from uracil
Step 1 of 1: Uracil phosphoribosyltransferase, gene upp (Pars_2128), UniProt A4WMQ7, EC 2.4.2.9
  UMP + diphosphate = 5-phospho-alpha-D-ribose 1-diphosphate + uracil [RHEA:13017]
  Cofactors: Mg(2+)
  Regulation: Allosterically activated by GTP.
  Evidence for the pathway: by sequence model
